Regulated entity: CEP131
Type: protein
Organism: Homo sapiens
Identifier: Q9UPN4
Protein name: Centrosomal protein of 131 kDa

Curated causal relations that act on it:
- PLK4 (Serine/threonine-protein kinase PLK4) up-regulates the activity of CEP131 by phosphorylation at Ser78 (NNLRRSNsTTQVSQP).
  Evidence (PMID 30804208; Homo sapiens): We conclude that PLK4 phosphorylates CEP131 at Ser 78 to maintains centriolar satellite integrity.
- MAPKAPK2 (MAP kinase-activated protein kinase 2) down-regulates the quantity of CEP131 by phosphorylation at Ser78 (NNLRRSNsTTQVSQP), Ser47 (KPIVRSVsVVTGSEQ).
  Evidence (PMID 26616734; Homo sapiens): MK2 directly phosphorylates two residues on CEP131, S47 and S78, to create dual binding sites for 14-3-3 proteins. We identify CEP131 as a major Centriolar satellites-associated substrate of p38-dependent, MK2-mediated phosphorylation on two defined residues and show that these modifications promote binding to 14-3-3 proteins, in turn leading to cytoplasmic sequestration of CEP131 and associated Centriolar satellites factors.
  Evidence (PMID 26616734; Homo sapiens): We identify CEP131 as a major Centriolar satellites-associated substrate of p38-dependent, MK2-mediated phosphorylation on two defined residues and show that these modifications promote binding to 14-3-3 proteins, in turn leading to cytoplasmic sequestration of CEP131 and associated Centriolar satellites factors. We therefore conclude that MK2 dependent phosphorylation of CEP131 at S47 and S78 and the ensuing binding of 14-3-3 proteins play an essential role in triggering stress induced remodelling of CS.
- MIB1 (E3 ubiquitin-protein ligase MIB1) down-regulates CEP131 by ubiquitination.
  Evidence (PMID 24121310; Homo sapiens, U2-OS cell): We demonstrate that the E3 ubiquitin ligase MIB1 is a new component of centriolar satellites, which interacts with and ubiquitylates AZI1 and PCM1 and suppresses primary cilium formation. Whereas these proteins are degraded prior to the ciliation process, MIB1 appears to maintain its targets in a latent state through inhibitory ubiquitylation that is reversed during ciliogenesis and in response to cell stress.The precise mechanism by which MIB1 inhibits primary cilium formation through ubiquitylation of ciliogenesis-promoting target proteins such as AZI1 and PCM1 remains to be determined.